Kinetic measurements of one enzymatic reaction
Rattus norvegicus: protein-S-isoprenylcysteine O-methyltransferase (EC 2.1.1.100).
  - forward direction; rate law Michaelis-Menten; pH 7.6, 37 °C; Km(S-trans,trans-Farnesyl-Leu-Ala-Arg-Tyr-Lys-Cys) 2.24e-06 M, concentration(S-Adenosyl-L-methionine) 1e-05 M, concentration(unknown compound) 2.1 mg/ml, Vmax 4.233e-10 mol s^-1 g^-1, concentration(S-trans,trans-Farnesyl-Leu-Ala-Arg-Tyr-Lys-Cys) 0 to 0.00018 M
  - forward direction; rate law Product inhibition; pH 7.6, 37 °C; concentration(S-Adenosyl-L-homocysteine) 0 to 0.0005 M, Km(S-Adenosyl-L-methionine) 2.1e-06 M, concentration(S-trans,trans-Farnesyl-Leu-Ala-Arg-Tyr-Lys-Cys) 9e-06 M, concentration(S-Adenosyl-L-methionine) 1e-05 M, concentration(unknown compound) 2.1 mg/ml, Ki(S-Adenosyl-L-homocysteine) 9.2e-06 M, Vmax 4.333e-10 mol s^-1 g^-1
Rattus norvegicus: protein-S-isoprenylcysteine O-methyltransferase (EC 2.1.1.100), Icmt (Q9WVM4). Source: Identification of a C-terminal protein carboxyl methyltransferase in rat liver membranes utilizing a synthetic farnesyl cysteine-containing peptide substrate (PMID 2398053).
  - forward direction; tissue liver; rate law Michaelis-Menten; pH 7.6, 37 °C; concentration(S-Adenosyl-L-methionine) 0 to 3e-05 M, concentration(S-trans,trans-Farnesyl-Leu-Ala-Arg-Tyr-Lys-Cys) 1e-05 M, Km(S-Adenosyl-L-methionine) 2.1e-06 M, Vmax 4.333e-10 mol s^-1 g^-1, concentration(unknown compound) 2.1 mg/ml

Reaction: S-Adenosyl-L-methionine + S-trans,trans-Farnesyl-Leu-Ala-Arg-Tyr-Lys-Cys <-> S-Adenosyl-L-homocysteine + S-trans,trans-Farnesyl-Leu-Ala-Arg-Tyr-Lys-Cys methyl ester (SABIO-RK)
MetaNetX Reaction: MNXR131132